Organism: Virgaria nigra (Botrytis nigra)

Sub-pathway: geranylgeranyl diphosphate from farnesyl diphosphate and isopentenyl diphosphate
Step 1 of 1: Geranylgeranyl pyrophosphate synthase vniC, UniProt P9WEF2, EC 2.5.1.-, 2.5.1.1, 2.5.1.29, 2.5.1.10
  isopentenyl diphosphate + dimethylallyl diphosphate = (2E)-geranyl diphosphate + diphosphate [RHEA:22408]
  isopentenyl diphosphate + (2E)-geranyl diphosphate = (2E,6E)-farnesyl diphosphate + diphosphate [RHEA:19361]
  isopentenyl diphosphate + (2E,6E)-farnesyl diphosphate = (2E,6E,10E)-geranylgeranyl diphosphate + diphosphate [RHEA:17653]
  Cofactors: Mg(2+)
  Location: Cytoplasm
  Evidence for the pathway: by similarity

Pathway: geranylgeranyl diphosphate biosynthesis (isoprenoid biosynthesis) in Virgaria nigra (Botrytis nigra).
